MNXR130980: 3(or 17)alpha-hydroxysteroid dehydrogenase

Reaction: 1,7,7-trimethylbicyclo[2.2.1]heptane-2,3-diol + 2 NADP(+) = (1S)-bornane-2,3-dione + 2 H(+) + 2 NADPH
Mass and charge balanced.
Compounds:
- 1,7,7-trimethylbicyclo[2.2.1]heptane-2,3-diol (MNXM162882; sabiorkM:27257), C10H18O2, charge 0, SMILES CC1(C)C2CCC1(C)C(O)C2O
- NADP(+) (MNXM5; chebi:58349), C21H25N7O17P3, charge -3, SMILES NC(=O)C1=CC=C[N+]([C@@H]2O[C@H](COP(=O)([O-])OP(=O)([O-])OC[C@H]3O[C@@H](N4C=NC5=C4N=CN=C5N)[C@H](OP(=O)([O-])[O-])[C@@H]3O)[C@@H](O)[C@H]2O)=C1
- (1S)-bornane-2,3-dione (MNXM163940; chebi:36777), C10H14O2, charge 0, SMILES CC1(C)[C@H]2CC[C@]1(C)C(=O)C2=O
- H(+) (MNXM1; mnx:PROTON), H, charge 1, SMILES [H+]
- NADPH (MNXM738702; chebi:57783), C21H26N7O17P3, charge -4, SMILES NC(=O)C1=CN([C@@H]2O[C@H](COP(=O)([O-])OP(=O)([O-])OC[C@H]3O[C@@H](N4C=NC5=C4N=CN=C5N)[C@H](OP(=O)([O-])[O-])[C@@H]3O)[C@@H](O)[C@H]2O)C=CC1
EC numbers: 1.1.1.209 (3(or 17)alpha-hydroxysteroid dehydrogenase); 1.1.1.62 (17beta-estradiol 17-dehydrogenase)

The same reaction in each source database:
- SABIO-RK 11988: 2 H+ + 2 NADPH + (1S)-(+)-Camphorquinone = 2 NADP+ + 1,7,7-trimethylbicyclo[2.2.1]heptane-2,3-diol
